Target: UQCRB
Organism: Homo sapiens
Identifier: P14927
Protein name: Cytochrome b-c1 complex subunit 7

Regulation collected from pathway and interaction resources:
1. Binding partners, no direction known: CYC1 [HINT, IntAct; PMID 28844695, 33961781, 28514442]; MAGEA1 [HPRD, SPIKE; PMID 16189514]; MAGEA4 [HINT, HPRD, HuRI, IntAct, SPIKE; PMID 33961781, 16189514, 32296183]

Intercellular roles and location: intracellular